1'-Hydroxy-gamma-carotene <=> 1'-Hydroxytorulene
KEGG reaction R07517

Equation:
1'-Hydroxy-gamma-carotene <=> 1'-Hydroxytorulene

Compounds:
  1'-Hydroxy-gamma-carotene (C15859, C40H58O)
  1'-Hydroxytorulene (C15860, C40H56O)

Substrate-product pairs:
  1'-Hydroxy-gamma-carotene / 1'-Hydroxytorulene (RC02080)

Pathways:
  Carotenoid biosynthesis (map00906)

Enzymes:
  (EC 1.14.99.-)

Orthologs:
  1-hydroxycarotenoid 3,4-desaturase (crtD, K09845)

Cross-references:
  RHEA: 59335
